Text mining of the figure suggests these Homo sapiens genes: NTS, CALCA, TRPA1, DBH

Caption: Overview of the neurotransmission involved. (A) Cough suppression: (I) The M4 subtype of mAChRs mediates the cholinergic inhibitory control mechanism of the cough reflex. Other sources of cholinergic projections to the NTS: the dorsal motor vagal nucleus and the nucleus ambiguus, the ponto-mesencephalic tegmental cholinergic complex. (II) The cough-like reflex activates the l/vlPAG-NTS circuit, inhibiting cough-like behaviors by GABAergic neurotransmission. (III) The descending projections of GABAergic pump cells to RARs relay neurons. (B) Vagal-cNTS immune axis: LPS and cytokines induce activation of glutamatergic neuron clusters expressing DBH genes in the cNTS, i.e., DBH neurons, through two conduits. The TRPA1-expressing vagal neurons as a conduit for relaying anti-inflammatory signals to reinforce the anti-inflammatory state. The CALCA-expressing neurons in the vagal ganglia as another conduit for relaying inhibit pro-inflammation signals to reinforce the anti-inflammatory state. (C) Central sensitization: enhanced sensory signals are transmitted to the brainstem for prolonged periods, leading to the recruitment and activation of glial cells and the release of large amounts of inflammatory mediators (including CK, brain-derived neurotrophic factor, and growth factors), and inflammatory or immune signals can also reach brain regions directly via blood-borne pathways. This further leads to CREB-mediated gene transcription inducing long-term synaptic plasticity, increased excitatory glutamatergic neurotransmission, and decreased inhibitory GABAergic neurotransmission (including endocytosis of GABAA receptors). CALCA, calcitonin-related polypeptide-α; CK, cytokines; CREB, cAMP-response element binding protein; cNTS, caudal nucleus of the solitary tract; DBH, dopamine β-hydroxylase; l/vlPAG, lateral and ventrolateral periaqueductal gray; LPS, lipopolysaccharide; mAChRs, muscarinic acetylcholine receptors; NTS, nucleus of the solitary tract; PAG, periaqueductal gray; RARs, rapidly adapting receptors; TRPA1, transient receptor potential ankyrin 1
Paper: The central regulatory network of cough: a cornerstone of cough management. Shukun Wang, et al. J Thorac Dis. 2025 Nov 26;17(11). PMC12688615, F2
Pathway figure: Neurotransmission involved
